MNXR149804: taurochenodeoxycholate,NADPH:oxygen oxidoreductase(6alpha-hydroxylating)

Reaction: taurohyocholate (MNXM1094293) + NADP(+) (MNXM5) + H2O (WATER) = H(+) (MNXM1) + taurochenodeoxycholate (MNXM731821) + O2 (MNXM735438) + NADPH (MNXM738702)
Mass and charge balanced.
Compounds:
- taurohyocholate (MNXM1094293; chebi:58874), C26H44NO7S, charge -1, SMILES C[C@H](CCC(=O)NCCS(=O)(=O)[O-])[C@H]1CC[C@H]2[C@@H]3[C@H](O)[C@H](O)[C@@H]4C[C@H](O)CC[C@]4(C)[C@H]3CC[C@]12C
- NADP(+) (MNXM5; chebi:58349), C21H25N7O17P3, charge -3, SMILES NC(=O)C1=CC=C[N+]([C@@H]2O[C@H](COP(=O)([O-])OP(=O)([O-])OC[C@H]3O[C@@H](N4C=NC5=C4N=CN=C5N)[C@H](OP(=O)([O-])[O-])[C@@H]3O)[C@@H](O)[C@H]2O)=C1
- H2O (WATER; mnx:WATER), H2O, charge 0, SMILES [H]O[H]
- H(+) (MNXM1; mnx:PROTON), H, charge 1, SMILES [H+]
- taurochenodeoxycholate (MNXM731821; chebi:9407), C26H44NO6S, charge -1, SMILES C[C@H](CCC(=O)NCCS(=O)(=O)[O-])[C@H]1CC[C@H]2[C@@H]3[C@H](O)C[C@@H]4C[C@H](O)CC[C@]4(C)[C@H]3CC[C@]12C
- O2 (MNXM735438; chebi:15379), O2, charge 0, SMILES O=O
- NADPH (MNXM738702; chebi:57783), C21H26N7O17P3, charge -4, SMILES NC(=O)C1=CN([C@@H]2O[C@H](COP(=O)([O-])OP(=O)([O-])OC[C@H]3O[C@@H](N4C=NC5=C4N=CN=C5N)[C@H](OP(=O)([O-])[O-])[C@@H]3O)[C@@H](O)[C@H]2O)C=CC1
EC numbers: 1.14.13.97 (Transferred entry: 1.14.14.57)

The same reaction in each source database:
- ModelSEED rxn04984 (taurochenodeoxycholate,NADPH:oxygen oxidoreductase(6alpha-hydroxylating); CYP3A4; CYP4A21; R07205; oxidoreductase(6alpha-hydroxylating); taurochenodeoxycholate 6alpha-hydroxylase; taurochenodeoxycholate 6alpha-monooxygenase; taurochenodeoxycholate,NADPH:oxygen; taurochenodeoxycholate,NADPH:oxygen oxidoreductase (6alpha-hydroxylating)): NADPH + O2 + H+ + Taurochenodeoxycholate = H2O + NADP + Taurohyocholate
- VMH TCDCA6AH: O2 + Nicotinamide adenine dinucleotide phosphate - reduced + taurochenodeoxycholate => Water + Nicotinamide adenine dinucleotide phosphate + Taurohyocholic acid; N-(3alpha,6alpha,7alpha-Trihydroxy-5beta-cholan-24-oyl)taurine
